# Acromicric dysplasia
KEGG disease H02228
Category: Congenital malformation

Acromicric dysplasia (ACMICD) is a rare autosomal dominant bone dysplasia characterised by severe short stature, short hands and feet, joint limitations, skin thickening, and distinct facial features. It has been reported that mutations in FBN1 are responsible for this disease.

Genes:
- FBN1 (fibrillin 1)

Pathways:
- Cytoskeleton in muscle cells (hsa04820)
- Integrin signaling (hsa04518)

Networks:
- Cytoskeleton in muscle cells (nt06539)
- Integrin signaling (nt06548)

Classification:
- Human diseases in ICD-11 classification > 20 Developmental anomalies > Multiple developmental anomalies or syndromes > LD24  Syndromes with skeletal anomalies as a major feature
- Pathway-based classification of diseases > Cellular processes > nt06548  Integrin signaling
- Pathway-based classification of diseases > Cellular processes > nt06539  Cytoskeleton in muscle cells

Cross-references:
- ICD-11: LD24.8Y
- MeSH: C535662
- OMIM: 102370

References:
- Faivre L et al. Acromicric dysplasia: long term outcome and evidence of autosomal dominant inheritance. J Med Genet 38:745-9 (2001) doi:10.1136/jmg.38.11.745
- Le Goff C et al. Mutations in the TGFbeta binding-protein-like domain 5 of FBN1 are responsible for acromicric and geleophysic dysplasias. Am J Hum Genet 89:7-14 (2011) doi:10.1016/j.ajhg.2011.05.012
